RAG1: innate immunity interactions
Curated in InnateDB. Organism: Homo sapiens.

- PLCG1 interacts with RAG1 (physical association). peptide array, PMID 17474147